GS39783
Type: synthetic organic

Targets:
GABAB receptor [GABBR1|GABBR2|KCTD8|KCTD12|KCTD16] (allosteric modulator, positive; pKB 4.7; human; PMID 12954816, 29514854)
mGlu5 receptor [Grm5] (allosteric modulator, neutral; pKB 6.3; rat; PMID 29514854)